# PR:000028874

Organism: Arabidopsis thaliana
Source: iPTMnet
Note: the organism is that of the substrates

Substrates (phosphorylation sites) (4):
- ACS2 (1-amino-cyclopropane-1-carboxylate synthase 2): S483 (PRO); S488 (PRO); S491 (PRO); PMID 15539472, 18182027, 20659280
- ACS6 (1-aminocyclopropane-1-carboxylic acid (acc) synthase 6): S480 (PRO); S483 (PRO); S488 (PRO); PMID 15539472
- DCP1 (decapping 1): S237 (PRO); PMID 22407295
- EIN3 (Ethylene insensitive 3 family protein): T174 (PRO); PMID 18273012
